Insulin resistance as trigger of atherothrombosis
Diabetes and vascular disease: pathophysiology, clinical consequences, and medical therapy: part I. Francesco Paneni, et al. Eur Heart J. 2013 Aug 14;34(31):2436-2443. PMC3743069, Figure 2

Insulin resistance as trigger of atherothrombosis. In subjects with obesity or type 2 diabetes the increase in FFA activates TLR leading NF-kB nuclear translocation and subsequent up-regulation of inflammatory genes IL-6 and TNF-α. On the other hand, JNK and protein kinase C phosphorylate insulin receptor substrate-1 (IRS-1), thus blunting its downstream targets PI3-kinase and Akt. This results in down-regulation of glucose transporter GLUT-4 and, hence, insulin resistance. Impaired insulin sensitivity in the vascular endothelium leads to increased FFA oxidation, ROS formation, and subsequent activation of detrimental biochemical pathways such as AGE synthesis, PKC activation, protein glicosylation as well as down-regulation of PGI2. These events blunt eNOS activity thereby leading to endothelial dysfunction. Lack of insulin signalling in platelets impairs the IRS1/PI3K pathway resulting in Ca2+ accumulation and increased platelet aggregation. FFA, free fatty acids; TLR, toll-like receptor; JNK, c-Jun amino-terminal kinase; IRS-1, Insulin receptor substrate-1; NO, nitric oxide; eNOS, endothelial nitric oxide shyntase; IL-6, interleukin-6; TNF-α, tumor necrosis factor.

Candidate Homo sapiens genes, from OCR of the figure and alias matching: AKT1, PRKCD, PRKCE, SLC2A4, PRKCB, PRKCA, DLK1, PIK3CA, PIK3CB, TLR6, TLR5, TLR8, PIK3R3, TNF, PRKCG, PRKD3, PI3, AKT3, TLR10, MAPK9, PIK3R5, PIK3R6, TLR7, NOS3, MAPK10, TLR9, TLR4, PRKCZ, PRKCQ, PIK3R4, MAPK8, TLR3, AKT2, IRS1, PIK3CG, PRKCI, TLR2, IKBKB, PRKCH, PIK3CD, TLR1, WDR18
